Reaction: 3 tetradecanoyl-CoA + 10 hexadecanoyl-CoA + 34 Anteiso C150 CoA + 17 Anteiso C170 CoA + Iso C140 CoA + 20 Iso C150 CoA + 5 Iso C160 CoA + 7 Iso C170 CoA + 100 sn-glycerol 3-phosphate + 3 Stearyl CoA n C180CoA = 1 Acyl sn glycerol 3 phsophate + 100 CoA
Not balanced or not checked.
Compounds:
- tetradecanoyl-CoA (MNXM1104283; chebi:57385), C35H58N7O17P3S, charge -4, SMILES CCCCCCCCCCCCCC(=O)SCCNC(=O)CCNC(=O)[C@H](O)C(C)(C)COP(=O)([O-])OP(=O)([O-])OC[C@H]1O[C@@H](N2C=NC3=C2N=CN=C3N)[C@H](O)[C@@H]1OP(=O)([O-])[O-]
- hexadecanoyl-CoA (MNXM1106160; chebi:57379), C37H62N7O17P3S, charge -4, SMILES CCCCCCCCCCCCCCCC(=O)SCCNC(=O)CCNC(=O)[C@H](O)C(C)(C)COP(=O)([O-])OP(=O)([O-])OC[C@H]1O[C@@H](N2C=NC3=C2N=CN=C3N)[C@H](O)[C@@H]1OP(=O)([O-])[O-]
- Anteiso C150 CoA (MNXM163747; biggM:fa4coa)
- Anteiso C170 CoA (MNXM163748; biggM:fa12coa)
- Iso C140 CoA (MNXM163825; biggM:fa1coa)
- Iso C150 CoA (MNXM163826; biggM:fa3coa)
- Iso C160 CoA (MNXM163827; biggM:fa6coa)
- Iso C170 CoA (MNXM163828; biggM:fa11coa)
- sn-glycerol 3-phosphate (MNXM66; chebi:57597), C3H7O6P, charge -2, SMILES O=P([O-])([O-])OC[C@H](O)CO
- Stearyl CoA n C180CoA (MNXM733343; biggM:strcoa)
- 1 Acyl sn glycerol 3 phsophate (MNXM6656; biggM:1ag3p_BS)
- CoA (MNXM727276; chebi:57287), C21H32N7O16P3S, charge -4, SMILES CC(C)(COP(=O)([O-])OP(=O)([O-])OC[C@H]1O[C@@H](N2C=NC3=C2N=CN=C3N)[C@H](O)[C@@H]1OP(=O)([O-])[O-])[C@@H](O)C(=O)NCCC(=O)NCCS

The same reaction in each source database:
- BiGG: Coenzyme A + 0.01 1 Acyl sn glycerol 3 phsophate C1868H3636O700P100 = Glycerol 3-phosphate + 0.1 Palmitoyl-CoA (n-C16:0CoA) + 0.03 Tetradecanoyl-CoA (n-C14:0CoA) + 0.07 Iso C170 CoA C38H64N7O17P3S1 + 0.17 Anteiso C170 CoA C38H64N7O17P3S1 + 0.01 Iso C140 CoA C35H58N7O17P3S1 + 0.2 Iso C150 CoA C36H60N7O17P3S1 + 0.34 Anteiso C150 CoA C36H60N7O17P3S1 + 0.05 Iso C160 CoA C37H62N7O17P3S1 + 0.03 Stearyl CoA  n C180CoA  C39H66N7O17P3S

Names: Glycerol 3 phosphate O acyltransferase

Source identifiers: BiGG G3POA_BS
MetaNetX MNXR143119
